ZNF280A: pathway-derived functional interactions
Reactome functional interaction network. Organism: Homo sapiens.

ZNF280A is acted on by [expression control] ATF3, CEBPB, CTCFL, EP300, FOSL1, GATA2, IRF1, JUN, MAFK, MAX, MXI1, NELFE, NFYA, NFYB, NRF1, RAD21, SIN3A, SMARCA4, SMARCB1, SP1, SRF, STAT1, USF1, USF2, ZNF274.